Lipopolysaccharide biosynthesis in Rickettsia rickettsii (strain Iowa)

Class: Bacterial outer membrane biogenesis

Member: 2-dehydro-3-deoxyphosphooctonate aldolase, gene kdsA (RrIowa_0115), UniProt B0BW09, EC 2.5.1.55
  D-arabinose 5-phosphate + phosphoenolpyruvate + H2O = 3-deoxy-alpha-D-manno-2-octulosonate-8-phosphate + phosphate [RHEA:14053]
  Location: Cytoplasm
  Evidence for the pathway: by sequence model
Member: 3-deoxy-manno-octulosonate cytidylyltransferase, gene kdsB (RrIowa_0624), UniProt B0BXB4, EC 2.7.7.38
  3-deoxy-alpha-D-manno-oct-2-ulosonate + CTP = CMP-3-deoxy-beta-D-manno-octulosonate + diphosphate [RHEA:23448]
  Location: Cytoplasm
  Evidence for the pathway: by sequence model
